Reaction catalysed:
- dUMP + (6R)-5,10-methylene-5,6,7,8-tetrahydrofolate = 7,8-dihydrofolate + dTMP
Rhea reactions: dUMP + (6R)-5,10-methylene-5,6,7,8-tetrahydrofolate = 7,8-dihydrofolate + dTMP (RHEA:12104)
Pathways recorded on its proteins:
- Pyrimidine metabolism; dTTP biosynthesis (427)
- Cofactor biosynthesis; tetrahydrofolate biosynthesis; 5,6,7,8-tetrahydrofolate from 7,8-dihydrofolate (19)

Swiss-Prot proteins (446 in 441 organisms):
- Acanthamoeba polyphaga mimivirus (APMV): MIMI_R497 (Q5UQG3)
- Acholeplasma laidlawii (strain PG-8A): thyA (A9NG27)
- Acidovorax sp. (strain JS42): thyA (A1W5A4)
- Acinetobacter baumannii (strain AB0057): thyA (B7I4U0)
- Acinetobacter baumannii (strain AB307-0294): thyA (B7H0P4)
- Acinetobacter baylyi (strain ATCC 33305 / BD413 / ADP1): thyA (Q6FER7)
- Actinobacillus succinogenes (strain ATCC 55618 / DSM 22257 / CCUG 43843 / 130Z): thyA (A6VMA0)
- Aeromonas hydrophila subsp. hydrophila (strain ATCC 7966 / DSM 30187 / BCRC 13018 / CCUG 14551 / JCM 1027 / KCTC 2358 / NCIMB 9240 / NCTC 8049): thyA (A0KG32)
- Aeromonas salmonicida (strain A449): thyA (A4SIW7)
- Afipia carboxidovorans (strain ATCC 49405 / DSM 1227 / KCTC 32145 / OM5) (Oligotropha carboxidovorans): thyA (B6JB67)
- Agaricus bisporus (White button mushroom): tms1 (Q9P4T7)
- Agrobacterium fabrum (strain C58 / ATCC 33970) (Agrobacterium tumefaciens (strain C58)): thyA (Q8UDS3)
- Albidiferax ferrireducens (strain ATCC BAA-621 / DSM 15236 / T118) (Rhodoferax ferrireducens): thyA (Q21U56)
- Alcanivorax borkumensis (strain ATCC 700651 / DSM 11573 / NCIMB 13689 / SK2): thyA (Q0VM06)
- Aliivibrio fischeri (strain ATCC 700601 / ES114) (Vibrio fischeri): thyA (Q5E7P1)
- Alkalilimnicola ehrlichii (strain ATCC BAA-1101 / DSM 17681 / MLHE-1): thyA (Q0ABR1)
- Anoxybacillus flavithermus (strain DSM 21510 / WK1): thyA (B7GI39)
- Arabidopsis thaliana (Mouse-ear cress): THY-1 (Q05762), THY-2 (Q05763)
- Aromatoleum aromaticum (strain DSM 19018 / LMG 30748 / EbN1) (Azoarcus sp. (strain EbN1)): thyA (Q5P233)
- Arthrobacter sp. (strain FB24): thyA (A0JZC7)
- Ascaris suum (Pig roundworm) (Ascaris lumbricoides): O96650
- Aster yellows witches'-broom phytoplasma (strain AYWB): thyA (Q2NJ46)
- Azoarcus olearius: thyA (A1KAF7)
- Azotobacter vinelandii (strain DJ / ATCC BAA-1303): thyA (C1DK16)
- Bacillus amyloliquefaciens (Bacillus velezensis): thyA1 (O30397), thyA2 (P54081)
- Bacillus anthracis: thyA (Q81R23)
- Bacillus atrophaeus: thyA (O30394)
- Bacillus cereus (strain ATCC 10987 / NRS 248): thyA (Q738X7)
- Bacillus cereus (strain ATCC 14579 / DSM 31 / CCUG 7414 / JCM 2152 / NBRC 15305 / NCIMB 9373 / NCTC 2599 / NRRL B-3711): thyA (Q81E05)
- Bacillus cereus (strain ZK / E33L): thyA (Q63BV5)
- Bacillus cytotoxicus (strain DSM 22905 / CIP 110041 / 391-98 / NVH 391-98): thyA (A7GP90)
- Bacillus licheniformis: thyA (Q59212)
- Bacillus licheniformis (strain ATCC 14580 / DSM 13 / JCM 2505 / CCUG 7422 / NBRC 12200 / NCIMB 9375 / NCTC 10341 / NRRL NRS-1264 / Gibson 46): thyA (Q65J44)
- Bacillus mojavensis: thyA (Q9ANR7)
- Bacillus phage phi3T (Bacteriophage phi-3T): thyP3 (P07606)
- Bacillus pumilus (strain SAFR-032): thyA (A8FEB9)
- Bacillus spizizenii (strain ATCC 23059 / NRRL B-14472 / W23) (Bacillus subtilis subsp. spizizenii): thyA1 (E0TVT6), thyA2 (E0U0H8)
- Bacillus subtilis (strain 168): thyA1 (P0CI79), thyA2 (P11044)
- Bacillus subtilis subsp. natto: thyA (Q5D189)
- Bacillus thuringiensis (strain Al Hakam): thyA (A0RDL9)
- Bacillus thuringiensis subsp. konkukian (strain 97-27): thyA (Q6HJC7)
- Bacillus velezensis (strain DSM 23117 / BGSC 10A6 / LMG 26770 / FZB42) (Bacillus amyloliquefaciens subsp. plantarum): thyA (A7Z5T3)
- Bacteroides fragilis (strain ATCC 25285 / DSM 2151 / CCUG 4856 / JCM 11019 / LMG 10263 / NCTC 9343 / Onslow / VPI 2553 / EN-2): thyA (Q5L9L6)
- Bacteroides fragilis (strain YCH46): thyA (Q64PV5)
- Bacteroides thetaiotaomicron (strain ATCC 29148 / DSM 2079 / JCM 5827 / CCUG 10774 / NCTC 10582 / VPI-5482 / E50): thyA (Q8A639)
- Bartonella bacilliformis (strain ATCC 35685 / KC583 / Herrer 020/F12,63): thyA (A1UTA5)
- Bartonella henselae (strain ATCC 49882 / DSM 28221 / CCUG 30454 / Houston 1) (Rochalimaea henselae): thyA (Q6G2S8)
- Bartonella quintana (strain Toulouse) (Rochalimaea quintana): thyA (Q6FZ91)
- Bartonella tribocorum (strain DSM 28219 / CCUG 45778 / CIP 105476 / IBS 506): thyA (A9IW82)
- Baumannia cicadellinicola subsp. Homalodisca coagulata: thyA (Q1LSU0)
- Bdellovibrio bacteriovorus (strain ATCC 15356 / DSM 50701 / NCIMB 9529 / HD100): thyA (Q6MID2)
- Bifidobacterium longum (strain NCC 2705): thyA (Q8G3T9)
- Bordetella bronchiseptica (strain ATCC BAA-588 / NCTC 13252 / RB50) (Alcaligenes bronchisepticus): thyA (Q7WP13)
- Bordetella parapertussis (strain 12822 / ATCC BAA-587 / NCTC 13253): thyA (Q7W1A9)
- Bordetella pertussis (strain Tohama I / ATCC BAA-589 / NCTC 13251): thyA (Q7VUE3)
- Bos taurus (Bovine): TYMS (Q2TA32)
- Brachyspira hyodysenteriae (strain ATCC 49526 / WA1): thyA (C0QWM9)
- Bradyrhizobium diazoefficiens (strain JCM 10833 / BCRC 13528 / IAM 13628 / NBRC 14792 / USDA 110): thyA (Q89G35)
- Bradyrhizobium sp. (strain BTAi1 / ATCC BAA-1182): thyA (A5EPD3)
- Bradyrhizobium sp. (strain ORS 278): thyA (A4YZC4)
- Brevibacillus brevis (strain 47 / JCM 6285 / NBRC 100599): thyA (C0ZI91)
- Brucella abortus (strain 2308): thyA (Q2YS22)
- Brucella abortus biovar 1 (strain 9-941): thyA (Q57CA9)
- Brucella anthropi (strain ATCC 49188 / DSM 6882 / CCUG 24695 / JCM 21032 / LMG 3331 / NBRC 15819 / NCTC 12168 / Alc 37) (Ochrobactrum anthropi): thyA (A6WZV4)
- Brucella canis (strain ATCC 23365 / NCTC 10854 / RM-666): thyA (A9M657)
- Brucella melitensis biotype 1 (strain ATCC 23456 / CCUG 17765 / NCTC 10094 / 16M): thyA (P67042)
- Brucella melitensis biotype 2 (strain ATCC 23457): thyA (C0RE38)
- Brucella ovis (strain ATCC 25840 / 63/290 / NCTC 10512): thyA (A5VRE7)
- Brucella suis (strain ATCC 23445 / NCTC 10510): thyA (B0CHI7)
- Brucella suis biovar 1 (strain 1330): thyA (P67043)
- Buchnera aphidicola subsp. Acyrthosiphon pisum (strain 5A): thyA (B8D9L8)
- Buchnera aphidicola subsp. Acyrthosiphon pisum (strain APS) (Acyrthosiphon pisum symbiotic bacterium): thyA (P57515)
- Buchnera aphidicola subsp. Acyrthosiphon pisum (strain Tuc7): thyA (B8D7X0)
- Buchnera aphidicola subsp. Baizongia pistaciae (strain Bp): thyA (P59427)
- Buchnera aphidicola subsp. Schizaphis graminum (strain Sg): thyA (Q8K9C3)
- Candida albicans (strain SC5314 / ATCC MYA-2876) (Yeast): TMP1 (P12461)
- Caulobacter vibrioides (strain ATCC 19089 / CIP 103742 / CB 15) (Caulobacter crescentus): thyA (Q9A6H0)
- Cereibacter sphaeroides (strain ATCC 17023 / DSM 158 / JCM 6121 / CCUG 31486 / LMG 2827 / NBRC 12203 / NCIMB 8253 / ATH 2.4.1.) (Rhodobacter sphaeroides): thyA (Q3J0W9)
- Cereibacter sphaeroides (strain ATCC 17025 / ATH 2.4.3) (Rhodobacter sphaeroides): thyA (A4WQT6)
- Cereibacter sphaeroides (strain ATCC 17029 / ATH 2.4.9) (Rhodobacter sphaeroides): thyA (A3PLD1)
- Chelativorans sp. (strain BNC1): thyA (Q11HI0)
- Christiangramia forsetii (strain DSM 17595 / CGMCC 1.15422 / KT0803) (Gramella forsetii): thyA (A0LY29)
- Chromobacterium violaceum (strain ATCC 12472 / DSM 30191 / JCM 1249 / CCUG 213 / NBRC 12614 / NCIMB 9131 / NCTC 9757 / MK): thyA (Q7NZ95)
- Chromohalobacter israelensis (strain ATCC BAA-138 / DSM 3043 / CIP 106854 / NCIMB 13768 / 1H11) (Chromohalobacter salexigens): thyA (Q1QUD9)
- Citrobacter koseri (strain ATCC BAA-895 / CDC 4225-83 / SGSC4696): thyA (A8AP42)
- Clostridium acetobutylicum (strain ATCC 824 / DSM 792 / JCM 1419 / IAM 19013 / LMG 5710 / NBRC 13948 / NRRL B-527 / VKM B-1787 / 2291 / W): thyA (Q97EV3)
- Clostridium beijerinckii (strain ATCC 51743 / NCIMB 8052) (Clostridium acetobutylicum): thyA (A6M378)
- Colwellia psychrerythraea (strain 34H / ATCC BAA-681) (Vibrio psychroerythus): thyA (Q47Y31)
- Corynebacterium aurimucosum (strain ATCC 700975 / DSM 44827 / CIP 107346 / CN-1) (Corynebacterium nigricans): thyA (C3PEY5)
- Corynebacterium diphtheriae (strain ATCC 700971 / NCTC 13129 / Biotype gravis): thyA (Q6NIF2)
- Corynebacterium efficiens (strain DSM 44549 / YS-314 / AJ 12310 / JCM 11189 / NBRC 100395): thyA (Q8FR47)
- Corynebacterium glutamicum (strain ATCC 13032 / DSM 20300 / JCM 1318 / BCRC 11384 / CCUG 27702 / LMG 3730 / NBRC 12168 / NCIMB 10025 / NRRL B-2784 / 534): thyA (Q8NS38)
- Corynebacterium glutamicum (strain R): thyA (A4QCI7)
- Corynebacterium jeikeium (strain K411): thyA (Q4JX59)
- Coxiella burnetii (strain Dugway 5J108-111): thyA (A9KF61)
- Coxiella burnetii (strain RSA 331 / Henzerling II): thyA (A9N980)
- Coxiella burnetii (strain RSA 493 / Nine Mile phase I): thyA (Q83BG2)
- Crithidia fasciculata: Q23695
- Cronobacter sakazakii (strain ATCC BAA-894) (Enterobacter sakazakii): thyA (A7MR31)
- Cryptococcus deneoformans (strain B-3501A) (Cryptococcus neoformans var. neoformans serotype D): TMP1 (P0CS13)
- Cryptococcus deneoformans (strain JEC21 / ATCC MYA-565) (Cryptococcus neoformans var. neoformans serotype D): TMP1 (P0CS12)
- Cupriavidus metallidurans (strain ATCC 43123 / DSM 2839 / NBRC 102507 / CH34) (Ralstonia metallidurans): thyA (Q1LK81)
- Cupriavidus necator (strain ATCC 17699 / DSM 428 / KCTC 22496 / NCIMB 10442 / H16 / Stanier 337) (Ralstonia eutropha): thyA (Q0K889)
- Cutibacterium acnes (strain DSM 16379 / KPA171202) (Propionibacterium acnes): thyA (Q6A761)
- Cytophaga hutchinsonii (strain ATCC 33406 / DSM 1761 / CIP 103989 / NBRC 15051 / NCIMB 9469 / D465): thyA (Q11VK5)
- Daucus carota (Wild carrot): P45350
- Dechloromonas aromatica (strain RCB): thyA (Q47II1)
- Deinococcus deserti (strain DSM 17065 / CIP 109153 / LMG 22923 / VCD115): thyA (C1D070)
- Dichelobacter nodosus (strain VCS1703A): thyA (A5EVG5)
- Drosophila melanogaster (Fruit fly): Ts (O76511)
- Ectopseudomonas mendocina (strain ymp) (Pseudomonas mendocina): thyA (A4Y044)
- Edwardsiella ictaluri (strain 93-146): thyA (C5BH86)
- Encephalitozoon cuniculi (strain GB-M1) (Microsporidian parasite): TS-1 (O62584), TS-3 (Q8SRG2)
- Enterobacter sp. (strain 638): thyA (A4WE03)
- Enterobacteria phage T4 (Bacteriophage T4): TD (P00471)
- Enterococcus faecalis (strain ATCC 700802 / V583): thyA (Q834R3)
- Equine herpesvirus 2 (strain 86/87) (EHV-2): 70 (Q89940)
- Escherichia coli (strain 55989 / EAEC): thyA (B7LF04)
- Escherichia coli (strain ATCC 8739 / DSM 1576 / NBRC 3972 / NCIMB 8545 / WDCM 00012 / Crooks): thyA (B1IU17)
- Escherichia coli (strain K12 / MC4100 / BW2952): thyA (C4ZZX9)
- Escherichia coli (strain K12): thyA (P0A884)
- Escherichia coli (strain UTI89 / UPEC): thyA (Q1R7I6)
- Escherichia coli O127:H6 (strain E2348/69 / EPEC): thyA (B7UHP4)
- Escherichia coli O139:H28 (strain E24377A / ETEC): thyA (A7ZQT3)
- Escherichia coli O157:H7: thyA (P0A886)
- Escherichia coli O17:K52:H18 (strain UMN026 / ExPEC): thyA (B7N759)
- Escherichia coli O1:K1 / APEC: thyA (A1AF39)
- Escherichia coli O45:K1 (strain S88 / ExPEC): thyA (B7MLH3)
- Escherichia coli O6:H1 (strain CFT073 / ATCC 700928 / UPEC): thyA (P0A885)
- Escherichia coli O6:K15:H31 (strain 536 / UPEC): thyA (Q0TE05)
- Escherichia coli O7:K1 (strain IAI39 / ExPEC): thyA (B7NVX2)
- Escherichia coli O8 (strain IAI1): thyA (B7LY83)
- Escherichia coli O81 (strain ED1a): thyA (B7MZC6)
- Escherichia coli O9:H4 (strain HS): thyA (A8A3W0)
- Escherichia fergusonii (strain ATCC 35469 / DSM 13698 / CCUG 18766 / IAM 14443 / JCM 21226 / LMG 7866 / NBRC 102419 / NCTC 12128 / CDC 0568-73): thyA (B7LNI2)
- Escherichia phage T5 (Enterobacteria phage T5): thy (Q6QGJ5)
- Exiguobacterium sp. (strain ATCC BAA-1283 / AT1b): thyA (C4L1C9)
- Flavobacterium johnsoniae (strain ATCC 17061 / DSM 2064 / JCM 8514 / BCRC 14874 / CCUG 350202 / NBRC 14942 / NCIMB 11054 / UW101) (Cytophaga johnsonae): thyA (A5FJV8)
- Flavobacterium psychrophilum (strain ATCC 49511 / DSM 21280 / CIP 103535 / JIP02/86): thyA (A6GWH3)
- Francisella philomiragia subsp. philomiragia (strain ATCC 25017 / CCUG 19701 / FSC 153 / O#319-036): thyA (B0TYI1)
- Francisella tularensis subsp. holarctica (strain FTNF002-00 / FTA): thyA (A7NB78)
- Francisella tularensis subsp. holarctica (strain LVS): thyA (Q2A486)
- Francisella tularensis subsp. holarctica (strain OSU18): thyA (Q0BMM0)
- Francisella tularensis subsp. novicida (strain ATCC 15482 / CCUG 33449 / U112): thyA (A0Q7B4)
- Francisella tularensis subsp. tularensis (strain FSC 198): thyA (Q14H07)
- Francisella tularensis subsp. tularensis (strain SCHU S4 / Schu 4): thyA (Q5NFK5)
- Francisella tularensis subsp. tularensis (strain WY96-3418): thyA (A4IXE8)
- Fusobacterium nucleatum subsp. nucleatum (strain ATCC 25586 / DSM 15643 / BCRC 10681 / CIP 101130 / JCM 8532 / KCTC 2640 / LMG 13131 / VPI 4355): thyA (Q8RGP6)
- Geobacillus kaustophilus (strain HTA426): thyA (Q5KZ25)
- Geobacillus sp. (strain WCH70): thyA (C5DAR2)
- Geobacillus thermodenitrificans (strain NG80-2): thyA (A4INY1)
- Gillisella ampelina (strain ATCC BAA-846 / DSM 112012 / S4) (Agrobacterium vitis): thyA (B9JXQ5)
- Glaesserella parasuis serovar 5 (strain SH0165) (Haemophilus parasuis): thyA (B8F6S2)
- Glycine max (Soybean) (Glycine hispida): P51820
- Haemophilus ducreyi (strain 35000HP / ATCC 700724): thyA (Q7VMH2)
- Haemophilus influenzae (strain 86-028NP): thyA (Q4QM04)
- Haemophilus influenzae (strain ATCC 51907 / DSM 11121 / KW20 / Rd): thyA (P44420)
- Haemophilus influenzae (strain PittEE): thyA (A5UDH0)
- Haemophilus influenzae (strain PittGG): thyA (A5UI47)
- Hahella chejuensis (strain KCTC 2396): thyA (Q2SA17)
- Halalkalibacterium halodurans (strain ATCC BAA-125 / DSM 18197 / FERM 7344 / JCM 9153 / C-125) (Bacillus halodurans): thyA (Q9K7B5)
- Haloferax volcanii (Halobacterium volcanii): thyA (Q9UWQ5)
- Halorhodospira halophila (strain DSM 244 / SL1) (Ectothiorhodospira halophila (strain DSM 244 / SL1)): thyA (A1WYP9)
- Hamiltonella defensa subsp. Acyrthosiphon pisum (strain 5AT): thyA (C4K7G3)
- Herpesvirus ateles: TS (P12462)
- Histophilus somni (strain 129Pt) (Haemophilus somnus): thyA (Q0I563)
- Histophilus somni (strain 2336) (Haemophilus somnus): thyA (B0UWT7)
- Homo sapiens (Human): TYMS (P04818)
- Human herpesvirus 8 type P (isolate GK18) (HHV-8) (Kaposi's sarcoma-associated herpesvirus): 70 (P90463)
- Hydrogenovibrio crunogenus (strain DSM 25203 / XCL-2) (Thiomicrospira crunogena): thyA (Q31I55)
- Hyphomonas neptunium (strain ATCC 15444): thyA (Q0C504)
- Idiomarina loihiensis (strain ATCC BAA-735 / DSM 15497 / L2-TR): thyA (Q5R064)
- Invertebrate iridescent virus 6 (IIV-6) (Chilo iridescent virus): IIV6-225R (Q9WBI3)
- Kineococcus radiotolerans (strain ATCC BAA-149 / DSM 14245 / SRS30216): thyA (A6WGF9)
- Klebsiella pneumoniae subsp. pneumoniae (strain ATCC 700721 / MGH 78578): thyA (A6TDG3)
- Lacticaseibacillus casei (Lactobacillus casei): thyA (P00469)
- Lacticaseibacillus paracasei (strain ATCC 334 / BCRC 17002 / CCUG 31169 / CIP 107868 / KCTC 3260 / NRRL B-441) (Lactobacillus paracasei): thyA (Q039F7)
- Lactiplantibacillus plantarum (strain ATCC BAA-793 / NCIMB 8826 / WCFS1) (Lactobacillus plantarum): thyA (Q88W05)
- Lactobacillus acidophilus (strain ATCC 700396 / NCK56 / N2 / NCFM): thyA (Q5FKL6)
- Lactobacillus delbrueckii subsp. bulgaricus (strain ATCC 11842 / DSM 20081 / BCRC 10696 / JCM 1002 / NBRC 13953 / NCIMB 11778 / NCTC 12712 / WDCM 00102 / Lb 14): thyA (Q1GAP2)
- Lactobacillus delbrueckii subsp. bulgaricus (strain ATCC BAA-365 / Lb-18): thyA (Q04B29)
- Lactobacillus gasseri (strain ATCC 33323 / DSM 20243 / BCRC 14619 / CIP 102991 / JCM 1131 / KCTC 3163 / NCIMB 11718 / NCTC 13722 / AM63): thyA (Q044A1)
- Lactobacillus helveticus (strain DPC 4571): thyA (A8YUW0)
- Lactobacillus johnsonii (strain CNCM I-12250 / La1 / NCC 533): thyA (Q74IU3)
- Lactococcus lactis subsp. cremoris (strain SK11): thyA (Q02Y43)
- Lactococcus lactis subsp. lactis (strain IL1403) (Streptococcus lactis): thyA (P19368)
- Laribacter hongkongensis (strain HLHK9): thyA (C1D4I5)
- Latilactobacillus sakei subsp. sakei (strain 23K) (Lactobacillus sakei subsp. sakei): thyA (Q38WX8)
- Legionella pneumophila (strain Corby): thyA (A5II41)
- Legionella pneumophila (strain Lens): thyA (Q5WSU5)
- Legionella pneumophila (strain Paris): thyA (Q5X119)
- Legionella pneumophila subsp. pneumophila (strain Philadelphia 1 / ATCC 33152 / DSM 7513): thyA (Q5ZRL3)
- Leifsonia xyli subsp. xyli (strain CTCB07): thyA (Q6AFI0)
- Leishmania amazonensis: P16126
- Leishmania major: LmjF06.0860 (P07382)
- Leuconostoc mesenteroides subsp. mesenteroides (strain ATCC 8293 / DSM 20343 / BCRC 11652 / CCM 1803 / JCM 6124 / NCDO 523 / NBRC 100496 / NCIMB 8023 / NCTC 12954 / NRRL B-1118 / 37Y): thyA (Q03YZ8)
- Levilactobacillus brevis (strain ATCC 367 / BCRC 12310 / CIP 105137 / JCM 1170 / LMG 11437 / NCIMB 947 / NCTC 947) (Lactobacillus brevis): thyA (Q03S95)
- Ligilactobacillus salivarius (strain UCC118) (Lactobacillus salivarius): thyA (Q1WU17)
- Limosilactobacillus reuteri (strain DSM 20016) (Lactobacillus reuteri): thyA (A5VJK9)
- Listeria innocua serovar 6a (strain ATCC BAA-680 / CLIP 11262): thyA (Q92AD4)
- Listeria monocytogenes serotype 4a (strain HCC23): thyA (B8DDM8)
- Listeria monocytogenes serotype 4b (strain CLIP80459): thyA (C1KWH4)
- Listeria monocytogenes serotype 4b (strain F2365): thyA (Q71YE1)
- Listeria monocytogenes serovar 1/2a (strain ATCC BAA-679 / EGD-e): thyA (Q8Y626)
- Listeria welshimeri serovar 6b (strain ATCC 35897 / DSM 20650 / CCUG 15529 / CIP 8149 / NCTC 11857 / SLCC 5334 / V8): thyA (A0AJY0)
- Malacoplasma penetrans (strain HF-2) (Mycoplasma penetrans): thyA (Q8EV81)
- Mannheimia succiniciproducens (strain KCTC 0769BP / MBEL55E): thyA (Q65VJ8)
- Marinobacter nauticus (strain ATCC 700491 / DSM 11845 / VT8) (Marinobacter aquaeolei): thyA (A1U3D8)
- Marinomonas sp. (strain MWYL1): thyA (A6W1R4)
- Mesoplasma florum (strain ATCC 33453 / NBRC 100688 / NCTC 11704 / L1) (Acholeplasma florum): thyA (Q6F145)
- Mesorhizobium japonicum (strain LMG 29417 / CECT 9101 / MAFF 303099) (Mesorhizobium loti (strain MAFF 303099)): thyA (Q98KH9)
- Methylibium petroleiphilum (strain ATCC BAA-1232 / LMG 22953 / PM1): thyA (A2SHH0)
- Methylobacillus flagellatus (strain ATCC 51484 / DSM 6875 / VKM B-1610 / KT): thyA1 (Q9RAM7)
- Methylobacterium nodulans (strain LMG 21967 / CNCM I-2342 / ORS 2060): thyA (B8IF20)
- Methylocella silvestris (strain DSM 15510 / CIP 108128 / LMG 27833 / NCIMB 13906 / BL2): thyA (B8ELI3)
- Methylococcus capsulatus (strain ATCC 33009 / NCIMB 11132 / Bath): thyA (Q603S2)
- Methylorubrum extorquens (strain CM4 / NCIMB 13688) (Methylobacterium extorquens): thyA (B7KQG2)
- Mus musculus (Mouse): Tyms (P07607)
- Mycobacterium avium (strain 104): thyA (A0QIU1)
- Mycobacterium bovis (strain ATCC BAA-935 / AF2122/97): thyA (P67045)
- Mycobacterium bovis (strain BCG / Pasteur 1173P2): thyA (A1KMA6)
- Mycobacterium bovis (strain BCG / Tokyo 172 / ATCC 35737 / TMC 1019): thyA (C1AFM7)
- Mycobacterium leprae (strain TN): thyA (Q9CBW0)
- Mycobacterium sp. (strain JLS): thyA (A3PYA8)
- Mycobacterium sp. (strain KMS): thyA (A1UEU8)
- Mycobacterium sp. (strain MCS): thyA (Q1BA64)
- Mycobacterium tuberculosis (strain ATCC 25177 / H37Ra): thyA (A5U6B7)
- Mycobacterium tuberculosis (strain ATCC 25618 / H37Rv): thyA (P9WFR9)
- Mycobacterium tuberculosis (strain CDC 1551 / Oshkosh): thyA (P9WFR8)
- Mycobacterium ulcerans (strain Agy99): thyA (A0PQG7)
- Mycolicibacterium gilvum (strain PYR-GCK) (Mycobacterium gilvum (strain PYR-GCK)): thyA (A4TCI9)
- Mycolicibacterium paratuberculosis (strain ATCC BAA-968 / K-10) (Mycobacterium paratuberculosis): thyA (Q73VZ2)
- Mycolicibacterium smegmatis (strain ATCC 700084 / mc(2)155) (Mycobacterium smegmatis): thyA (A0QVR9)
- Mycolicibacterium vanbaalenii (strain DSM 7251 / JCM 13017 / BCRC 16820 / KCTC 9966 / NRRL B-24157 / PYR-1) (Mycobacterium vanbaalenii): thyA (A1T7P4)
- Mycoplasma mobile (strain ATCC 43663 / 163K / NCTC 11711) (Mesomycoplasma mobile): thyA (Q6KIQ6)
- Mycoplasmoides gallisepticum (strain R(low / passage 15 / clone 2)) (Mycoplasma gallisepticum): thyA (Q9XC19)
- Mycoplasmoides genitalium (strain ATCC 33530 / DSM 19775 / NCTC 10195 / G37) (Mycoplasma genitalium): thyA (P47469)
- Mycoplasmoides pneumoniae (strain ATCC 29342 / M129 / Subtype 1) (Mycoplasma pneumoniae): thyA (P78029)
- Mycoplasmopsis pulmonis (strain UAB CTIP) (Mycoplasma pulmonis): thyA (Q98Q31)
- Mycoplasmopsis synoviae (strain 53) (Mycoplasma synoviae): thyA (Q4A611)
- Neisseria gonorrhoeae: thyA (O33380)
- Neisseria gonorrhoeae (strain ATCC 700825 / FA 1090): thyA (Q5F732)
- Neisseria meningitidis serogroup A / serotype 4A (strain DSM 15465 / Z2491): thyA (Q9JT57)
- Neisseria meningitidis serogroup B (strain ATCC BAA-335 / MC58): thyA (Q9JY72)
- Neisseria meningitidis serogroup C / serotype 2a (strain ATCC 700532 / DSM 15464 / FAM18): thyA (A1KVB3)
- Nitrobacter hamburgensis (strain DSM 10229 / NCIMB 13809 / X14): thyA (Q1QJT8)
- Nitrobacter winogradskyi (strain ATCC 25391 / DSM 10237 / CIP 104748 / NCIMB 11846 / Nb-255): thyA (Q3SQ36)
- Nitrosococcus oceani (strain ATCC 19707 / BCRC 17464 / JCM 30415 / NCIMB 11848 / C-107): thyA (Q3JEI2)
- Nitrosomonas europaea (strain ATCC 19718 / CIP 103999 / KCTC 2705 / NBRC 14298): thyA (Q82WU3)
- Nitrosomonas eutropha (strain DSM 101675 / C91 / Nm57): thyA (Q0AHA4)
- Nocardia farcinica (strain IFM 10152): thyA (Q5YPL7)
- Nocardioides sp. (strain ATCC BAA-499 / JS614): thyA (A1SJ31)
- Novosphingobium aromaticivorans (strain ATCC 700278 / DSM 12444 / CCUG 56034 / CIP 105152 / NBRC 16084 / F199): thyA (Q2G6V6)
- Oceanobacillus iheyensis (strain DSM 14371 / CIP 107618 / JCM 11309 / KCTC 3954 / HTE831): thyA (Q8EQG0)
- Oenococcus oeni (strain ATCC BAA-331 / PSU-1): thyA (Q04FR4)
- Onion yellows phytoplasma (strain OY-M): thyA (Q6YQT0)
- Oryza sativa subsp. japonica (Rice): Os12g0446900 (Q2QRX6)
- Paenarthrobacter aurescens (strain TC1): thyA (A1R8Y7)
- Parabacteroides distasonis (strain ATCC 8503 / DSM 20701 / CIP 104284 / JCM 5825 / NCTC 11152): thyA (A6LIC2)
- Paracidovorax citrulli (strain AAC00-1) (Acidovorax citrulli): thyA (A1TM53)
- Paramagnetospirillum magneticum (strain ATCC 700264 / AMB-1) (Magnetospirillum magneticum): thyA (Q2W7P4)
- Paramecium tetraurelia: GSPATT00019973001 (Q27828)
- Parvibaculum lavamentivorans (strain DS-1 / DSM 13023 / NCIMB 13966): thyA (A7HVX4)
- Pasteurella multocida (strain Pm70): thyA (P57808)
- Pectobacterium atrosepticum (strain SCRI 1043 / ATCC BAA-672) (Erwinia carotovora subsp. atroseptica): thyA (Q6D8I6)
- Pectobacterium carotovorum subsp. carotovorum (strain PC1): thyA (C6DAE9)
- Pediococcus pentosaceus (strain ATCC 25745 / CCUG 21536 / LMG 10740 / 183-1w): thyA (Q03F96)
- Phocaeicola vulgatus (strain ATCC 8482 / DSM 1447 / JCM 5826 / CCUG 4940 / NBRC 14291 / NCTC 11154) (Bacteroides vulgatus): thyA (A6L1Q8)
- Photobacterium profundum (strain SS9): thyA (Q6LUM1)
- Photorhabdus laumondii subsp. laumondii (strain DSM 15139 / CIP 105565 / TT01) (Photorhabdus luminescens subsp. laumondii): thyA (Q7N8U4)
- Phytoplasma mali (strain AT): thyA (B3QZX0)
- Plasmodium berghei (strain Anka): Q27713
- Plasmodium chabaudi: P20712
- Plasmodium falciparum (isolate K1 / Thailand): P13922
- Plasmodium vinckei: P46103
- Plasmodium vivax: O02604
- Pneumocystis carinii: THYA (P13100)
- Polaromonas naphthalenivorans (strain CJ2): thyA (A1VQZ6)
- Polaromonas sp. (strain JS666 / ATCC BAA-500): thyA (Q12CI6)
- Polynucleobacter asymbioticus (strain DSM 18221 / CIP 109841 / QLW-P1DMWA-1) (Polynucleobacter necessarius subsp. asymbioticus): thyA (A4SVT7)
- Porphyromonas gingivalis (strain ATCC BAA-308 / W83): thyA (Q7MTB5)
- Pseudoalteromonas atlantica (strain T6c / ATCC BAA-1087): thyA (Q15P51)
- Pseudoalteromonas translucida (strain TAC 125): thyA (Q3IDN1)
- Pseudomonas aeruginosa (strain ATCC 15692 / DSM 22644 / CIP 104116 / JCM 14847 / LMG 12228 / 1C / PRS 101 / PAO1): thyA (Q9I6F1)
- Pseudomonas aeruginosa (strain LESB58): thyA (B7V2Q5)
- Pseudomonas aeruginosa (strain UCBPP-PA14): thyA (Q02U73)
- Pseudomonas fluorescens (strain SBW25): thyA (C3K3Q8)
- Pseudomonas paraeruginosa (strain DSM 24068 / PA7) (Pseudomonas aeruginosa (strain PA7)): thyA (A6UYE6)
- Pseudomonas putida (strain ATCC 47054 / DSM 6125 / CFBP 8728 / NCIMB 11950 / KT2440): thyA (Q88CN9)
- Pseudomonas putida (strain ATCC 700007 / DSM 6899 / JCM 31910 / BCRC 17059 / LMG 24140 / F1): thyA (A5WAK1)
- Pseudomonas syringae pv. tomato (strain ATCC BAA-871 / DC3000): thyA (Q87UL4)
- Psychrobacter cryohalolentis (strain ATCC BAA-1226 / DSM 17306 / VKM B-2378 / K5): thyA (Q1Q8B2)
- Psychrobacter sp. (strain PRwf-1): thyA (A5WHY0)
- Psychromonas ingrahamii (strain DSM 17664 / CCUG 51855 / 37): thyA (A1SS96)
- Ralstonia nicotianae (strain ATCC BAA-1114 / GMI1000) (Ralstonia solanacearum): thyA (Q8Y0U6)
- Rattus norvegicus (Rat): Tyms (P45352)
- Rhizobium etli (strain ATCC 51251 / DSM 11541 / JCM 21823 / NBRC 15573 / CFN 42): thyA (Q2K6G8)
- Rhizobium johnstonii (strain DSM 114642 / LMG 32736 / 3841) (Rhizobium leguminosarum bv. viciae): thyA (Q1ME82)
- Rhizobium meliloti (strain 1021) (Ensifer meliloti) (Sinorhizobium meliloti): thyA (Q92NQ5)
- Rhizobium rhizogenes (strain K84 / ATCC BAA-868) (Agrobacterium radiobacter): thyA (B9JH03)
- Rhizorhabdus wittichii (strain DSM 6014 / CCUG 31198 / JCM 15750 / NBRC 105917 / EY 4224 / RW1) (Sphingomonas wittichii): thyA (A5VCW6)
- Rhodococcus jostii (strain RHA1): thyA (Q0SEI1)
- Rhodopirellula baltica (strain DSM 10527 / NCIMB 13988 / SH1): thyA (Q7UID0)
- Rhodopseudomonas palustris (strain ATCC BAA-98 / CGA009): thyA (Q6N447)
- Rhodopseudomonas palustris (strain BisA53): thyA (Q07PP0)
- Rhodopseudomonas palustris (strain BisB18): thyA (Q211X8)
- Rhodopseudomonas palustris (strain BisB5): thyA (Q134B1)
- Rhodopseudomonas palustris (strain HaA2): thyA (Q2IYG7)
- Roseobacter denitrificans (strain ATCC 33942 / OCh 114) (Erythrobacter sp. (strain OCh 114)) (Roseobacter denitrificans): thyA (Q168V8)
- Ruegeria sp. (strain TM1040) (Silicibacter sp.): thyA (Q1GFV4)
- Ruminiclostridium cellulolyticum (strain ATCC 35319 / DSM 5812 / JCM 6584 / H10) (Clostridium cellulolyticum): thyA (B8I0T8)
- Ruthia magnifica subsp. Calyptogena magnifica: thyA (A1AWQ8)
- Saccharomyces cerevisiae (strain ATCC 204508 / S288c) (Baker's yeast): CDC21 (P06785)
- Saccharophagus degradans (strain 2-40 / ATCC 43961 / DSM 17024): thyA (Q21NW5)
- Saimiriine herpesvirus 2 (strain 11) (SaHV-2) (Herpesvirus saimiri): 70 (P06854)
- Salmonella arizonae (strain ATCC BAA-731 / CDC346-86 / RSK2980): thyA (A9MS82)
- Salmonella choleraesuis (strain SC-B67): thyA (Q57KB6)
- Salmonella paratyphi A (strain ATCC 9150 / SARB42): thyA (Q5PEN6)
- Salmonella paratyphi B (strain ATCC BAA-1250 / SPB7): thyA (A9N2L7)
- Salmonella paratyphi C (strain RKS4594): thyA (C0PXI9)
- Salmonella typhi: thyA (Q8Z412)
- Salmonella typhimurium (strain LT2 / SGSC1412 / ATCC 700720): thyA (Q8ZMA9)
- Schizosaccharomyces pombe (strain 972 / ATCC 24843) (Fission yeast): SPAC15E1.04 (Q9UTI7)
- Serratia proteamaculans (strain 568): thyA (A8GIH7)
- Shewanella amazonensis (strain ATCC BAA-1098 / SB2B): thyA (A1S3W8)
- Shewanella baltica (strain OS155 / ATCC BAA-1091): thyA (A3D1U3)
- Shewanella baltica (strain OS185): thyA (A6WKP4)
- Shewanella baltica (strain OS195): thyA (A9L5M3)
- Shewanella baltica (strain OS223): thyA (B8EBR5)
- Shewanella denitrificans (strain OS217 / ATCC BAA-1090 / DSM 15013): thyA (Q12KG8)
- Shewanella frigidimarina (strain NCIMB 400): thyA (Q07YY3)
- Shewanella halifaxensis (strain HAW-EB4): thyA (B0TIU4)
- Shewanella loihica (strain ATCC BAA-1088 / PV-4): thyA (A3QBR4)
- Shewanella oneidensis (strain ATCC 700550 / JCM 31522 / CIP 106686 / LMG 19005 / NCIMB 14063 / MR-1): thyA (Q8EH94)
- Shewanella pealeana (strain ATCC 700345 / ANG-SQ1): thyA (A8H1B4)
- Shewanella piezotolerans (strain WP3 / JCM 13877): thyA (B8CQK7)
- Shewanella putrefaciens (strain CN-32 / ATCC BAA-453): thyA (A4Y4J1)
- Shewanella sediminis (strain HAW-EB3): thyA (A8FSC3)
- Shewanella sp. (strain ANA-3): thyA (A0KZP5)
- Shewanella sp. (strain MR-4): thyA (Q0HG85)
- Shewanella sp. (strain MR-7): thyA (Q0HSH8)
- Shewanella sp. (strain W3-18-1): thyA (A1RME0)
- Shigella boydii serotype 4 (strain Sb227): thyA (Q31XG0)
- Shigella dysenteriae serotype 1 (strain Sd197): thyA (Q32C94)
- Shigella flexneri: thyA (P48464)
- Shigella flexneri serotype 5b (strain 8401): thyA (Q0T137)
- Shigella sonnei (strain Ss046): thyA (Q3YY33)
- Shouchella clausii (strain KSM-K16) (Alkalihalobacillus clausii): thyA (Q5WDS1)
- Sinorhizobium fredii (strain NBRC 101917 / NGR234): thyA (C3MEE8)
- Sinorhizobium medicae (strain WSM419) (Ensifer medicae): thyA (A6UB24)
- Sodalis glossinidius (strain morsitans): thyA (Q2NRH3)
- Sphingopyxis alaskensis (strain DSM 13593 / LMG 18877 / RB2256) (Sphingomonas alaskensis): thyA (Q1GTH6)
- Staphylococcus aureus: thyA (P0A0M5)
- Staphylococcus aureus (strain COL): thyA (Q5HFZ6)
- Staphylococcus aureus (strain JH1): thyA (A6U1P7)
- Staphylococcus aureus (strain JH9): thyA (A5ISV8)
- Staphylococcus aureus (strain MRSA252): thyA (Q6GGY0)
- Staphylococcus aureus (strain MSSA476): thyA (Q6G9D4)
- Staphylococcus aureus (strain MW2): thyA (P67048)
- Staphylococcus aureus (strain Mu3 / ATCC 700698): thyA (A7X2B3)
- Staphylococcus aureus (strain Mu50 / ATCC 700699): thyA (P67046)
- Staphylococcus aureus (strain N315): thyA (P67047)
- Staphylococcus aureus (strain NCTC 8325 / PS 47): thyA (Q2FYK5)
- Staphylococcus aureus (strain Newman): thyA (A6QGX8)
- Staphylococcus aureus (strain USA300 / TCH1516): thyA (A8Z406)
- Staphylococcus aureus (strain USA300): thyA (Q2FH11)
- Staphylococcus aureus (strain bovine RF122 / ET3-1): thyA (Q2YY40)
- Staphylococcus epidermidis: thyA (P0C0M4)
- Staphylococcus epidermidis (strain ATCC 12228 / FDA PCI 1200): thyA (P0C0M5)
- Staphylococcus epidermidis (strain ATCC 35984 / DSM 28319 / BCRC 17069 / CCUG 31568 / BM 3577 / RP62A): thyA1 (Q5HMP6)
- Staphylococcus haemolyticus (strain JCSC1435): thyA (Q4L6D7)
- Staphylococcus saprophyticus subsp. saprophyticus (strain ATCC 15305 / DSM 20229 / NCIMB 8711 / NCTC 7292 / S-41): thyA (Q49XN8)
- Streptococcus agalactiae serotype III (strain NEM316): thyA (Q8E4L6)
- Streptococcus agalactiae serotype Ia (strain ATCC 27591 / A909 / CDC SS700): thyA (Q3K0J7)
- Streptococcus agalactiae serotype V (strain ATCC BAA-611 / 2603 V/R): thyA (Q8DZ07)
- Streptococcus gordonii (strain Challis / ATCC 35105 / BCRC 15272 / CH1 / DL1 / V288): thyA (A8AXC2)
- Streptococcus mutans serotype c (strain ATCC 700610 / UA159): thyA (Q8DUI4)
- Streptococcus pneumoniae (strain 70585): thyA (C1C631)
- Streptococcus pneumoniae (strain ATCC 700669 / Spain 23F-1): thyA (B8ZMQ1)
- Streptococcus pneumoniae (strain ATCC BAA-255 / R6): thyA (P67050)
- Streptococcus pneumoniae (strain JJA): thyA (C1CD36)
- Streptococcus pneumoniae (strain P1031): thyA (C1CJD5)
- Streptococcus pneumoniae (strain Taiwan19F-14): thyA (C1CQE7)
- Streptococcus pneumoniae serotype 2 (strain D39 / NCTC 7466): thyA (Q04LL8)
- Streptococcus pneumoniae serotype 4 (strain ATCC BAA-334 / TIGR4): thyA (P67049)
- Streptococcus pyogenes serotype M1: thyA (P67051)
- Streptococcus pyogenes serotype M12 (strain MGAS2096): thyA (Q1JC96)
- Streptococcus pyogenes serotype M12 (strain MGAS9429): thyA (Q1JM80)
- Streptococcus pyogenes serotype M18 (strain MGAS8232): thyA (Q8P1D1)
- Streptococcus pyogenes serotype M2 (strain MGAS10270): thyA (Q1JHC5)
- Streptococcus pyogenes serotype M28 (strain MGAS6180): thyA (Q48U25)
- Streptococcus pyogenes serotype M3 (strain ATCC BAA-595 / MGAS315): thyA (P0DG66)
- Streptococcus pyogenes serotype M3 (strain SSI-1): thyA (P0DG67)
- Streptococcus pyogenes serotype M4 (strain MGAS10750): thyA (Q1J744)
- Streptococcus pyogenes serotype M5 (strain Manfredo): thyA (A2RF20)
- Streptococcus pyogenes serotype M6 (strain ATCC BAA-946 / MGAS10394): thyA (Q5XCM3)
- Streptococcus sanguinis (strain SK36): thyA (A3CMU9)
- Streptococcus suis (strain 05ZYH33): thyA (A4VUL1)
- Streptococcus suis (strain 98HAH33): thyA (A4W0V3)
- Streptococcus thermophilus (strain ATCC BAA-250 / LMG 18311): thyA (Q5M5B3)
- Streptococcus thermophilus (strain ATCC BAA-491 / LMD-9): thyA (Q03LN3)
- Streptococcus thermophilus (strain CNRZ 1066): thyA (Q5M0S7)
- Stutzerimonas stutzeri (strain A1501) (Pseudomonas stutzeri): thyA (A4VGL9)
- Symbiobacterium thermophilum (strain DSM 24528 / JCM 14929 / IAM 14863 / T): thyA (Q67JQ1)
- Teredinibacter turnerae (strain ATCC 39867 / T7901): thyA (C5BMA3)
- Thioalkalivibrio sulfidiphilus (strain HL-EbGR7): thyA (B8GN06)
- Thiobacillus denitrificans (strain ATCC 25259 / T1): thyA (Q3SH96)
- Tolumonas auensis (strain DSM 9187 / NBRC 110442 / TA 4): thyA (C4LD19)
- Toxoplasma gondii: Q07422
- Trypanosoma brucei brucei: Q27783
- Trypanosoma cruzi: Q27793
- Varicella-zoster virus (strain Dumas) (HHV-3) (Human herpesvirus 3): ORF13 (P09249)
- Varicella-zoster virus (strain Oka vaccine) (HHV-3) (Human herpesvirus 3): ORF13 (Q4JQW2)
- Vesicomyosocius okutanii subsp. Calyptogena okutanii (strain HA): thyA (A5CWK3)
- Vibrio atlanticus (strain LGP32) (Vibrio splendidus (strain Mel32)): thyA (B7VJ78)
- Vibrio campbellii (strain ATCC BAA-1116): thyA (A7MXJ9)
- Vibrio cholerae serotype O1 (strain ATCC 39315 / El Tor Inaba N16961): thyA (O66108)
- Vibrio cholerae serotype O1 (strain ATCC 39541 / Classical Ogawa 395 / O395): thyA (A5F8Y6)
- Vibrio cholerae serotype O1 (strain M66-2): thyA (C3LST0)
- Vibrio parahaemolyticus serotype O3:K6 (strain RIMD 2210633): thyA (Q87SA0)
- Vibrio vulnificus (strain CMCP6): thyA (Q8DER9)
- Vibrio vulnificus (strain YJ016): thyA (Q7MNN6)
- Wigglesworthia glossinidia brevipalpis: thyA (Q8D2N4)
- Xanthomonas campestris pv. campestris (strain 8004): thyA (Q4UR35)
- Xanthomonas campestris pv. campestris (strain ATCC 33913 / DSM 3586 / NCPPB 528 / LMG 568 / P 25): thyA (Q8PCE7)
- Xanthomonas citri pv. citri (strain 306): thyA (Q8PP46)
- Xanthomonas euvesicatoria pv. vesicatoria (strain 85-10) (Xanthomonas campestris pv. vesicatoria): thyA (Q3BX87)
- Xanthomonas oryzae pv. oryzae (strain KACC10331 / KXO85): thyA (Q5GWB5)
- Xanthomonas oryzae pv. oryzae (strain MAFF 311018): thyA (Q2NZH9)
- Xenorhabdus nematophila (strain ATCC 19061 / DSM 3370 / CCUG 14189 / LMG 1036 / NCIMB 9965 / AN6): thyA (Q6REU8)
- Xylella fastidiosa (strain 9a5c): thyA (Q9PB13)
- Xylella fastidiosa (strain Temecula1 / ATCC 700964): thyA (Q87BT4)
- Yersinia enterocolitica serotype O:8 / biotype 1B (strain NCTC 13174 / 8081): thyA (A1JPC9)
- Yersinia pestis: thyA (Q8ZHV1)
- Yersinia pestis (strain Pestoides F): thyA (A4TLC5)
- Yersinia pestis bv. Antiqua (strain Antiqua): thyA (Q1CAR9)
- Yersinia pestis bv. Antiqua (strain Nepal516): thyA (Q1CFB5)
- Yersinia pseudotuberculosis serotype I (strain IP32953): thyA (Q667F9)
- Yersinia pseudotuberculosis serotype O:1b (strain IP 31758): thyA (A7FFE0)
- Zea mays (Maize): DRTS (O81395)
- Zymomonas mobilis subsp. mobilis (strain ATCC 31821 / ZM4 / CP4): thyA (Q9Z671)

This is EC 2.1.1.45, thymidylate synthase.
Class: Transferases (EC 2.-.-.-) > Transferring one-carbon groups (EC 2.1.-.-) > Methyltransferases (EC 2.1.1.-)
